Organism: Pseudomonas aeruginosa PAO1
Location: Extracellular
General function: regulation of calcium-mediated signaling, single organismal cell-cell adhesion, type IV pilus-dependent motility, cell adhesion, single-species biofilm formation on inanimate substrate, cell adhesion involved in single-species biofilm formation, pathogenesis, type IV pilus-dependent motility, regulation of calcium-mediated signaling

## Gene Ontology
Component: type IV pilus; pilus
Process: regulation of calcium-mediated signaling; single organismal cell-cell adhesion; type IV pilus-dependent motility; cell adhesion; single-species biofilm formation on inanimate substrate; cell adhesion involved in single-species biofilm formation; pathogenesis; type IV pilus-dependent motility; regulation of calcium-mediated signaling

Protein: type 4 fimbrial precursor PilA type IV pilin (pilA, PA4525)